Fibroblasts synthesize and secrete cytokines
Fibroblast-Targeted Nanodelivery Systems: Mechanisms of Collagen Remodeling Regulation and Novel Strategies for Scar Repair. Junshan Lan, et al. Pharmaceutics. 2026 Feb;18(2). PMC12943864, F2

Fibroblasts synthesize and secrete cytokines. (a) The TGF-β pathway activates Smad proteins, leading to fibroblast proliferation, migration, and ECM synthesis, contributing to wound healing. (b) The overexpression of PDGF induces the abnormal activation of fibroblasts through PDGFR-α and PDGFR-β, which activates downstream PI3K/Akt and MAPK/ERK signaling pathways, promoting collagen protein synthesis and tissue remodeling. (c) FGFs, particularly through bFGF and other FGF family members (FGF2, FGF10, FGF21), interacts with TGF-β1/Smad and JNK pathways, regulating angiogenesis, collagen synthesis, and fibroblast activity.Created in BioRender. Huang, Q. (2026) https://BioRender.com/tkv3alm

Automatic matches of the figure's words to Homo sapiens gene names (unchecked): PDGFRB, PDGFRA, MMP1
Automatic matches of the figure's words to Mus musculus gene names (unchecked): Pdgfrb, Pdgfra, Fgf10, Fgf21
